Aminoacyl-tRNA biosynthesis in Homo sapiens
Subsystem of Human-GEM, a genome-scale metabolic model of Homo sapiens. It holds 21 reactions and 21 genes.

- ATP + tRNA(tyr) + tyrosine => AMP + L-tyrosyl-tRNA(tyr) + PPi in the cytosol. L-Tyrosine:tRNA(Tyr) ligase (AMP-forming) (EC 6.1.1.1), encoded by YARS1.
- alanine + ATP + tRNA(ala) => AMP + L-alanyl-tRNA(ala) + PPi in the cytosol. L-Alanine:tRNA(Ala) ligase (AMP-forming) (EC 6.1.1.7), encoded by AARS1.
- arginine + ATP + tRNA(arg) => AMP + L-arginyl-tRNA(arg) + PPi in the cytosol. L-Arginine:tRNA(Arg) ligase (AMP-forming) (EC 6.1.1.19), encoded by RARS1.
- asparagine + ATP + tRNA(asn) => AMP + L-asparaginyl-tRNA(asn) + PPi in the cytosol. L-Asparagine:tRNA(Asn) ligase (AMP-forming) (EC 6.1.1.22), encoded by NARS1.
- aspartate + ATP + tRNA(asp) => AMP + L-aspartyl-tRNA(asp) + PPi in the cytosol. L-Aspartate:tRNA(Asp) ligase (AMP-forming) (EC 6.1.1.12), encoded by DARS1.
- ATP + cysteine + tRNA(cys) => AMP + L-cysteinyl-tRNA(cys) + PPi in the cytosol. L-Cysteine:tRNA(Cys) ligase (AMP-forming) (EC 6.1.1.16), encoded by CARS1.
- ATP + glutamine + tRNA(gln) => AMP + L-glutaminyl-tRNA(gln) + PPi in the cytosol. L-Glutamine:tRNA(Gln) ligase (AMP-forming) (EC 6.1.1.18), encoded by QARS1.
- ATP + glutamate + tRNA(glu) => AMP + L-glutamyl-tRNA(glu) + PPi in the cytosol. L-glutamate:tRNA(Glu) ligase (AMP-forming) (EC 6.1.1.17), encoded by EPRS1.
- ATP + glycine + tRNA(gly) => AMP + glycyl-tRNA(gly) + PPi in the cytosol. glycine:tRNA(Gly) ligase (AMP-forming) (EC 6.1.1.14), encoded by GARS1.
- ATP + histidine + tRNA(his) => AMP + L-histidyl-tRNA(his) + PPi in the cytosol. L-Histidine:tRNA(His) ligase (AMP-forming) (EC 6.1.1.21), encoded by HARS1.
- ATP + isoleucine + tRNA(ile) => AMP + L-isoleucyl-tRNA(ile) + PPi in the cytosol. L-Isoleucine:tRNA(Ile) ligase (AMP-forming) (EC 6.1.1.5), encoded by IARS1.
- ATP + leucine + tRNA(leu) => AMP + L-leucyl-tRNA(leu) + PPi in the cytosol. L-Leucine:tRNA(Leu) ligase (AMP-forming) (EC 6.1.1.4), encoded by LARS1.
- ATP + lysine + tRNA(lys) => AMP + L-lysyl-tRNA(lys) + PPi in the cytosol. L-lysine:tRNALys ligase (AMP-forming) (EC 6.1.1.6), encoded by KARS1.
- ATP + methionine + tRNA(met) => AMP + L-methionyl-tRNA(met) + PPi in the cytosol. L-Methionine:tRNAMet ligase (AMP-forming) (EC 6.1.1.10), encoded by MARS1.
- 10-formyl-THF + L-methionyl-tRNA(met) => N-formylmethionyl-tRNA + THF in the cytosol. 10-Formyltetrahydrofolate:L-methionyl-tRNA N-formyltransferase (EC 2.1.2.9), encoded by MTFMT.
- ATP + phenylalanine + tRNA(phe) => AMP + L-phenylalanyl-tRNA(phe) + PPi in the cytosol. L-Phenylalanine:tRNA(Ala) ligase (AMP-forming) (EC 6.1.1.20), encoded by FARSB and FARSA.
- ATP + proline + tRNA(pro) => AMP + L-prolyl-tRNA(pro) + PPi in the cytosol. L-proline:tRNA(Pro) ligase (AMP-forming) (EC 6.1.1.15), encoded by EPRS1.
- ATP + serine + tRNA(ser) => AMP + L-seryl-tRNA(ser) + PPi in the cytosol. L-Serine:tRNA(Ser) ligase (AMP-forming) (EC 6.1.1.11), encoded by SARS1.
- ATP + threonine + tRNA(thr) => AMP + L-threonyl-tRNA(thr) + PPi in the cytosol. L-Threonine:tRNA(Thr) ligase (AMP-forming) (EC 6.1.1.3), encoded by TARS1.
- ATP + tRNA(trp) + tryptophan => AMP + L-tryptophanyl-tRNA(trp) + PPi in the cytosol. L-Tryptophan -tRNA(Trp) ligase (AMP-forming) (EC 6.1.1.2), encoded by WARS1.
- ATP + tRNA(val) + valine => AMP + L-valyl-tRNA(val) + PPi in the cytosol. L-Valine:tRNAVal ligase (AMP-forming) (EC 6.1.1.9), encoded by VARS1.